Network: HBV HBx to cell cycle G1/S
KEGG network element N00537, Homo sapiens
Type: Pathogen

[Definition]
X -> (CCNE+CDK2) -> RB1 // E2F

[Steps]
Step 1: X activates (CCNE+CDK2) ((CCNE1, CCNE2)+CDK2).
Step 2: (CCNE+CDK2) acts upstream of RB1.
Step 3: RB1 has lost its interaction with E2F (E2F1, E2F2, E2F3).

[Perturbants]
- K21854 (X)  X; HBV protein X

[Genes]
- CCNE1; cyclin E1 (GeneID 898)
- CCNE2; cyclin E2 (GeneID 9134)
- CDK2; cyclin dependent kinase 2 (GeneID 1017)
- RB1; RB transcriptional corepressor 1 (GeneID 5925)
- E2F1; E2F transcription factor 1 (GeneID 1869)
- E2F2; E2F transcription factor 2 (GeneID 1870)
- E2F3; E2F transcription factor 3 (GeneID 1871)

[Network maps]
- Hepatocellular carcinoma (nt06263)
- Hepatitis B virus (HBV) (nt06162)

[Pathways]
- Hepatitis B (hsa05161)

[Diseases]
- Hepatocellular carcinoma (H00048)

[References]
- Zhang X et al. Effects of hepatitis B virus X protein on the development of liver cancer. J Lab Clin Med 147:58-66 (2006) doi:10.1016/j.lab.2005.10.003
- Mukherji A et al. HBx-dependent cell cycle deregulation involves interaction with cyclin E/A-cdk2 complex and destabilization of p27Kip1. Biochem J 401:247-56 (2007) doi:10.1042/BJ20061091
